Regulator: PER1
Type: protein
Organism: Homo sapiens
Identifier: O15534
Protein name: Period circadian protein homolog 1

Targets:
PER1 down-regulates the activity of BMAL1/NPAS2 (complex) by binding. PMID 20817722
PER1 down-regulates the activity of CLOCK/BMAL1 (complex) by binding. PMID 20817722
PER1 represses the expression of SLC5A1 by transcriptional regulation (indirect). PMID 22526585